# Aquayamycin + dTDP-beta-L-rhodinose <=> 100-2 + dTDP
KEGG reaction R06666

[Equation]
Aquayamycin + dTDP-beta-L-rhodinose <=> 100-2 + dTDP

[Compounds]
dTDP (C00363, C10H16N2O11P2)
100-2 (C12408, C31H36O12)
Aquayamycin (C12412, C25H26O10)
dTDP-beta-L-rhodinose (C12447, C16H26N2O13P2)

[Substrate-product pairs]
dTDP / dTDP-beta-L-rhodinose (RC00005)
100-2 / Aquayamycin (RC00028)

[Pathways]
Biosynthesis of type II polyketide products (map01057)
Biosynthesis of secondary metabolites (map01110)

[Orthologs]
glycosyltransferase (urdGT1a, K15937)

[Comment]
glycosyltransferase, UrdGT1a
